MNXR163957: jasmonoyl-L-amino acid 12-hydroxylase

Reaction: a reduced flavin (MNXM728238) + O2 (MNXM735438) + (+)-7-epi-jasmonoyl-L-phenylalanine (MNXM818389) = an oxidized flavin (MNXM729100) + (+)-7-epi-12-hydroxyjasmonoyl-L-phenylalanine (MNXM818390) + H2O (WATER)
Not balanced or not checked.
Compounds:
- a reduced flavin (MNXM728238; chebi:62787), C12H11N4O2*, charge 0, SMILES [*]N1C2=CC(C)=C(C)C=C2NC2=C1NC(=O)NC2=O
- O2 (MNXM735438; chebi:15379), O2, charge 0, SMILES O=O
- (+)-7-epi-jasmonoyl-L-phenylalanine (MNXM818389; metacycM:CPD-19817), C21H26NO4, charge -1, SMILES CC/C=C\C[C@@H]1C(=O)CC[C@@H]1CC(=O)N[C@@H](CC1=CC=CC=C1)C(=O)[O-]
- an oxidized flavin (MNXM729100; chebi:60531), C12H8N4O2*, charge -1, SMILES [*]N1C2=CC(C)=C(C)C=C2N=C2C(=O)[N-]C(=O)N=C21
- (+)-7-epi-12-hydroxyjasmonoyl-L-phenylalanine (MNXM818390; metacycM:CPD-19818), C21H26NO5, charge -1, SMILES O=C(C[C@H]1CCC(=O)[C@H]1C/C=C\CCO)N[C@@H](CC1=CC=CC=C1)C(=O)[O-]
- H2O (WATER; mnx:WATER), H2O, charge 0, SMILES [H]O[H]
EC numbers: 1.14.14.48 (jasmonoyl-L-amino acid 12-hydroxylase)

The same reaction in each source database:
- MetaCyc RXN-18483: (+)-7-epi-jasmonoyl-L-phenylalanine + a reduced [NADPH-hemoprotein reductase] + dioxygen => (+)-7-epi-12-hydroxyjasmonoyl-L-phenylalanine + an oxidized [NADPH-hemoprotein reductase] + H2O
